Candidate Homo sapiens genes, from OCR of the figure and alias matching: APLNR, PTPN2, USP22, IFNGR1, IFNGR2, JAK1, JAK2, STAT1, IGF1, IGF1R, ATF3, CTNNB1, B2M, PTEN, CCL4

Caption: Diverse mechanism supporting resistance to immunotherapy in melanoma. JAK-STAT is a major pathway involved in resistance to immune checkpoint inhibitors in melanoma. In the normal response, T cell-derived IFN-γ binds to its receptor on the tumor cells, IFNGR1/2, and then activates the JAK-STAT pathway to induce the transcription of downstream genes including ISGs and MHC-I. CCL4 is induced by the transcription factor ATF3 to activate DC, and PTEN regulates the activity of the PI3K/AKT pathway to induce apoptosis. Mutations in JAK1/2, IFNGR1 or regulators of the JAK-STAT pathway, including APLNR and USP22, or increases in the negative modulator of JAK-STAT pathway, PTPN2, cause the inactivation of the JAK-STAT pathway and resistance to immunotherapy [,,,,]. The PBAF complex reduces chromatin accessibility, which decreases the transcription of ISGs []. Active β-catenin by the WNT/β-catenin signaling suppresses CCL4 transcription from ATF3 leads to inactivation of DCs thereby reducing cytotoxic T cells []. Anti-apoptosis is caused by activation of PI3K/AKT due to PTEN mutation [,]. B2M mutation leads to unstabilization of MHC-I on the surface of tumor cells, which reduces the activation of T cells [].
Paper: miRNA as a Modulator of Immunotherapy and Immune Response in Melanoma. Mai-Huong Thi Nguyen, et al. Biomolecules. 2021 Nov;11(11):1648. PMC8615556, F1
Pathway figure: miRNA as a Modulator of Immunotherapy and Immune Response in Melanoma
